Pathway figure: Nck proteins as the newly identified adaptors between the BCR complex and BCAP/PI3K/Akt pathway
Paper: Nck, a missing adaptor between the B-cell receptor complex and the BCAP/PI3K/Akt pathway. Chuen-Miin Leu. Cell Mol Immunol. 2014 Mar;11(2):120-122. PMC4003375, F1
Text mining of the figure suggests these Homo sapiens genes: CD19, LYN, SYK, BTK, GRB2, PDK1, FOXO1, BAD

Caption: Nck proteins as the newly identified adaptors between the BCR complex and BCAP/PI3K/Akt pathway. After BCR crosslinking, Nck proteins bind to phosphorylated Tyr204 at the tail of Igα via their SH2 domains to recruit BCAP through their SH3 domains. Nck may control BCR signaling by activating the BCAP/PI3K/Akt pathway and cross-talking with other pathways. BCAP, B-cell adaptor for PI3K; BCR, B-cell antigen receptor; Igα, immunoglobulin-α PI3K, phosphatidylinositol 3-kinase; SH3, Src-homology 3.
